NRs and cytokines signaling
Nuclear Receptors in the Pathogenesis and Management of Inflammatory Bowel Disease. Longgui Ning, et al. Mediators Inflamm. 2019;2019:2624941. PMC6360586, F1

NRs and cytokines signaling. Various stimulus, such as LPS, TNF-α, and IL-1β, activate NF-κB signaling pathway and p65-p50 binds to the promoter of downstream genes in immune cells or IECs, leading to proinflammatory cytokines production, barrier damage, and IEC apoptosis. NRs blocked the binding of the p65-p50 complex to the promoter and improved the damage effects induced by various stimulus.

Text mining of the figure suggests these Homo sapiens genes: IL16, TNF, IRF6, VDR, CYP27B1, NR1I2, IL6, NR1H4, CD40, ARHGEF7, ASCC1, H3P40, RELA, SYT1, GORASP1, WNK1, BBC3, NFKBIA
